Possible Homo sapiens genes, matched automatically to the figure's text: VPS51, PLXNA3

Caption: Arrows indicate the flow of association. A (exposure) is pre-percutaneous coronary intervention (PCI) fractional flow reserve (FFR), the origin of the association in which we are interested in. M (mediator), post-PCI FFR, is a variable that may modify the exposure-outcome association. Y (outcome) is target vessel failure (TVF), a primary end point of this study. L represents a set of confounders. Pathways a (effect of low pre-PCI FFR on TVF if effect of pre-PCI FFR on post-PCI FFR were blocked) and bc (low pre-PCI FFR on TVF when controlling pre-PCI FFR and changing post-PCI FFR status from the level it would have been at low pre-PCI FFR) indicate the direct and indirect pathway from the exposure to the outcome, respectively. CKD indicates chronic kidney disease; and MI, myocardial infarction.
Paper: Prognostic Value of Prerevascularization Fractional Flow Reserve Mediated by the Postrevascularization Level. Rikuta Hamaya, et al. JAMA Netw Open. 2020 Sep;3(9):e2018162. PMC7527875, Figure 1
Pathway figure: Proposed Mediational Pathway of This Study
